Organism: Homo sapiens
Location: Secreted; Secreted; extracellular space; extracellular space; extracellular matrix; surface film
General function: Involved in sugar binding
Specific function: In presence of calcium ions, it binds to surfactant phospholipids and contributes to lower the surface tension at the air-liquid interface in the alveoli of the mammalian lung and is essential for normal respiration
Domains: Lectin_C (PF00059), Collagen; (PF01391)

Associated metabolites:
Calcium

Gene Ontology:
Function: binding

References:
PMID 15489334, PMID 15164054, PMID 19100526, PMID 3755136, PMID 1372511, PMID 2610270, PMID 9813381

Protein: Pulmonary surfactant-associated protein A2 (gene SFTPA2, UniProt Q8IWL1, HMDBP02665, locus 10q22.3); also called 35 kDa pulmonary surfactant-associated protein, Alveolar proteinosis protein, Collectin-5, PSP-A, PSPA, SP-A, SP-A2